Feist2006_methanogenesis_OptiH2-CO2 (BioModels MODEL5662398146): Reactions with no subsystem (part 2 of 4)
Organism: Methanosarcina barkeri
602 reactions.

- Ornithine -> Ammonium + L-Proline in the cytosol. ornithine cyclodeaminase (EC 4.3.1.12), no gene assigned.
- H+ + Ornithine -> CO2 + Putrescine in the cytosol. Ornithine Decarboxylase (EC 4.1.1.17), no gene assigned.
- 2 Putrescine -> sym-Homospermidine + Ammonium in the cytosol. homospermidine synthase (EC 2.5.1.44), no gene assigned.
- Carbamoyl phosphate + Ornithine <-> L-Citrulline + H+ + Phosphate in the cytosol. ornithine carbamoyltransferase (EC 2.1.3.3), no gene assigned.
- L-Aspartate + ATP + L-Citrulline -> AMP + N omega - L-Arginino succinate + H+ + Diphosphate in the cytosol. argininosuccinate synthase (EC 6.3.4.5), no gene assigned.
- N omega - L-Arginino succinate <-> L-Arginine + Fumarate in the cytosol. argininosuccinate lyase (EC 4.3.2.1), no gene assigned.
- L-Arginine + ATP + tRNA Arg -> AMP + L-Arginyl-tRNA Arg + Diphosphate in the cytosol. Arginyl-tRNA synthetase (EC 6.1.1.19), no gene assigned.
- L-Arginine + H+ -> Agmatine + CO2 in the cytosol. arginine decarboxylase (EC 4.1.1.19), no gene assigned.
- Agmatine + H2O -> Putrescine + Urea in the cytosol. _agmatinase (EC 3.5.3.11), no gene assigned.
- L-Arginine + H2O <-> L-Citrulline + Ammonium in the cytosol. arginine deiminase (EC 3.5.3.6), no gene assigned.
- Fumarate + H2O <-> L-Malate in the cytosol. _fumarase (EC 4.2.1.2), no gene assigned.
- L-Malate + NAD+ -> H+ + NADH + Oxaloacetate in the cytosol. malate dehydrogenase (EC 1.1.1.299, 1.1.1.37), no gene assigned.
- Acetyl-CoA + H2O + Oxaloacetate -> Citrate + CoA + H+ in the cytosol. citrate synthase (EC 2.3.3.1, 2.3.3.16, 2.3.3.3), no gene assigned.
- Citrate <-> Isocitrate in the cytosol. _aconitase (EC 4.2.1.3), no gene assigned.
- Isocitrate + NADP+ <-> 2-Oxoglutarate + CO2 + NADPH in the cytosol. isocitrate dehydrogenase NADP (EC 1.1.1.42), no gene assigned.
- 2-Oxoglutarate + L-Alanine <-> L-Glutamate + Pyruvate in the cytosol. L-alanine transaminase (EC 2.6.1.2), no gene assigned.
- ATP + Dihydropteroate + L-Glutamate -> ADP + 7 8-Dihydrofolate + H+ + Phosphate in the cytosol. dihydrofolate synthase (EC 6.3.2.12, 6.3.2.17), no gene assigned.
- 7 8-Dihydrofolate + H+ + NADPH <-> NADP+ + 5 6 7 8-Tetrahydrofolate in the cytosol. dihydrofolate reductase (EC 1.5.1.3), no gene assigned.
- 10-Formyltetrahydrofolate + N1- 5-Phospho-D-ribosyl glycinamide <-> N2-Formyl-N1- 5-phospho-D-ribosyl glycinamide + H+ + 5 6 7 8-Tetrahydrofolate in the cytosol. phosphoribosylglycinamide formyltransferase (EC 2.1.2.2), no gene assigned.
- ATP + N2-Formyl-N1- 5-phospho-D-ribosyl glycinamide + L-Glutamine + H2O -> ADP + 2- Formamido -N1- 5-phospho-D-ribosyl acetamidine + L-Glutamate + H+ + Phosphate in the cytosol. phosphoribosylformylglycinamidine synthase (EC 6.3.5.3), no gene assigned.
- ATP + 2- Formamido -N1- 5-phospho-D-ribosyl acetamidine -> ADP + 5-amino-1- 5-phospho-D-ribosyl imidazole + 2 H+ + Phosphate in the cytosol. phosphoribosylaminoimidazole synthase (EC 6.3.3.1), no gene assigned.
- 5-amino-1- 5-phospho-D-ribosyl imidazole + 2 H+ -> 4-Amino-5-hydroxymethyl-2-methylpyrimidine + Glycolaldehyde + Phosphate in the cytosol. 4-amino-5-hydroxymethyl-2-methylpyrimidine synthetase, no gene assigned.
- 4-Amino-5-hydroxymethyl-2-methylpyrimidine + ATP -> 4-Amino-2-methyl-5-phosphomethylpyrimidine + ADP + H+ in the cytosol. hydroxymethylpyrimidine kinase ATP (EC 2.7.1.49), no gene assigned.
- 4-Amino-2-methyl-5-phosphomethylpyrimidine + ATP -> 2-Methyl-4-amino-5-hydroxymethylpyrimidine diphosphate + ADP in the cytosol. phosphomethylpyrimidine kinase (EC 2.7.4.7), no gene assigned.
- 2-Methyl-4-amino-5-hydroxymethylpyrimidine diphosphate + 4-Methyl-5- 2-phosphoethyl -thiazole + H+ -> Diphosphate + Thiamin monophosphate in the cytosol. thiamine-phosphate diphosphorylase (EC 2.5.1.3), no gene assigned.
- ATP + Thiamin <-> ADP + H+ + Thiamin monophosphate in the cytosol. thiamine kinase, no gene assigned.
- ATP + Thiamin monophosphate <-> ADP + Thiamine diphosphate in the cytosol. thiamine-phosphate kinase, no gene assigned.
- 5-amino-1- 5-phospho-D-ribosyl imidazole + ATP + Bicarbonate -> 5-phosphoribosyl-5-carboxyaminoimidazole + ADP + H+ + Phosphate in the cytosol. phosphoribosylaminoimidazole carboxylase (EC 6.3.4.18), no gene assigned.
- 5-amino-1- 5-phospho-D-ribosyl imidazole-4-carboxylate <-> 5-phosphoribosyl-5-carboxyaminoimidazole in the cytosol. phosphoribosylaminoimidazole carboxylase mutase rxn (EC 5.4.99.18), no gene assigned.
- 2-Oxoglutarate + L-Leucine <-> 4-Methyl-2-oxopentanoate + L-Glutamate in the cytosol. leucine transaminase (EC 2.6.1.42, 2.6.1.6, 2.6.1.67), no gene assigned.
- 2-Oxoglutarate + L-Tyrosine <-> 3- 4-Hydroxyphenyl pyruvate + L-Glutamate in the cytosol. tyrosine transaminase (EC 2.6.1.1, 2.6.1.5, 2.6.1.57), no gene assigned.
- 3- 4-Hydroxyphenyl pyruvate + CoA + 2 ferredoxin oxidized 2 4Fe-4S <-> CO2 + 2 ferredoxin reduced 2 4Fe-4S + H+ + 4-Hydroxyphenylacetyl-CoA in the cytosol. indolepyruvate ferredoxin oxidoreductase hydroxyphenylpyvurate, no gene assigned.
- 3-Methyl-2-oxobutanoate + CoA + 2 ferredoxin oxidized 2 4Fe-4S <-> CO2 + 2 ferredoxin reduced 2 4Fe-4S + H+ + Isobutyryl-CoA in the cytosol. 2-oxoisovalerate ferredoxin reductase, no gene assigned.
- CO2 + 2 ferredoxin reduced 2 4Fe-4S + H+ + methanofuran b <-> 2 ferredoxin oxidized 2 4Fe-4S + formylmethanofuran b + H2O in the cytosol. formylmethanofuran dehydrogenase b, no gene assigned.
- CoA + 2 ferredoxin oxidized 2 4Fe-4S + Phenylpyruvate <-> CO2 + 2 ferredoxin reduced 2 4Fe-4S + H+ + Phenylacetyl-CoA in the cytosol. indolepyruvate ferredoxin oxidoreductase phenylpyvurate, no gene assigned.
- Acetyl-CoA + 2 ferredoxin oxidized 2 4Fe-4S + H2O + tetrahydrosarcinapterin <-> CO2 + CoA + 2 ferredoxin reduced 2 4Fe-4S + 2 H+ + N5-methyl-tetrahydrosarcinapterin in the cytosol. carbon monoxide dehydrogenase / acetyl-CoA synthase, no gene assigned.
- 2-Oxoglutarate + CoA + 2 ferredoxin oxidized 2 4Fe-4S <-> CO2 + 2 ferredoxin reduced 2 4Fe-4S + H+ + Succinyl-CoA in the cytosol. 2-oxoglutarate synthase reversible, no gene assigned.
- CoA + 2 ferredoxin oxidized 2 4Fe-4S + Pyruvate <-> Acetyl-CoA + CO2 + 2 ferredoxin reduced 2 4Fe-4S + H+ in the cytosol. pyruvate synthase, no gene assigned.
- Acetyl-CoA + D-Glucosamine 1-phosphate -> N-Acetyl-D-glucosamine 1-phosphate + CoA + H+ in the cytosol. glucosamine-1-phosphate N-acetyltransferase (EC 2.3.1.157, 2.3.1.4), no gene assigned.
- N-Acetyl-D-glucosamine 1-phosphate + H+ + UTP -> Diphosphate + UDP-N-acetyl-D-glucosamine in the cytosol. UDP-N-acetylglucosamine diphosphorylase (EC 2.7.7.23), no gene assigned.
- UDP-N-acetyl-D-glucosamine <-> UDP-N-acetyl-D-mannosamine in the cytosol. UDP-N-acetylglucosamine 2-epimerase (EC 5.1.3.14), no gene assigned.
- H2O + UDP-N-acetyl-D-glucosamine <-> N-Acetyl-D-mannosamine + H+ + UDP in the cytosol. UDP-N-acetyl-D-glucosamine 2-epimerase Hydrolysis (EC 3.2.1.183, 5.1.3.14, 5.1.3.7), no gene assigned.
- Phosphoenolpyruvate + UDP-N-acetyl-D-glucosamine -> Phosphate + UDP-N-acetyl-3-O- 1-carboxyvinyl -D-glucosamine in the cytosol. UDP-N-acetylglucosamine 1-carboxyvinyltransferase (EC 2.5.1.7), no gene assigned.
- H+ + NADPH + UDP-N-acetyl-3-O- 1-carboxyvinyl -D-glucosamine -> NADP+ + UDP-N-acetylmuramate in the cytosol. UDP-N-acetylenolpyruvoylglucosamine reductase (EC 1.3.1.98), no gene assigned.
- 3S -3 6-Diaminohexanoate + Acetyl-CoA -> CoA + H+ + N-epsilon-acetyl-beta-lysine in the cytosol. beta-lysine acetyltransferase, no gene assigned.
- 2-oxooctanedioic acid + Acetyl-CoA + H2O -> R -Glycerate + Pimeloyl-CoA in the cytosol. alpha-ketosubmerate:CoA ligase, no gene assigned.
- L-Alanine + H+ + Pimeloyl-CoA <-> 8-Amino-7-oxononanoate + CO2 + CoA in the cytosol. 8-amino-7-oxononanoate synthase (EC 2.3.1.47), no gene assigned.
- 3-Methyl-2-oxobutanoate + Acetyl-CoA + H2O -> 3-Carboxy-3-hydroxy-4-methylpentanoate + CoA + H+ in the cytosol. 2-isopropylmalate synthase (EC 2.3.3.13), no gene assigned.
- 2-Isopropylmaleate + H2O <-> 3-Carboxy-3-hydroxy-4-methylpentanoate in the cytosol. 2-isopropylmalate hydratase (EC 4.2.1.33), no gene assigned.
- Acetyl-CoA + L-Homoserine <-> O-Acetyl-L-homoserine + CoA in the cytosol. homoserine O-trans-acetylase (EC 2.3.1.31), no gene assigned.
- O-Acetyl-L-homoserine + Hydrogen sulfide -> Acetate + H+ + L-Homocysteine in the cytosol. O-acetylhomoserine thiol -lyase (EC 2.5.1.49), no gene assigned.
- Acetyl-CoA + 2-Oxoglutarate + H2O -> CoA + H+ + 2-Hydroxybutane-1 2 4-tricarboxylate in the cytosol. homocitrate synthase, no gene assigned.
- Acetyl-CoA + H2O + 2-oxoheptanedioic acid -> R - homo 3citrate + CoA + H+ in the cytosol. alpha-ketopimelate:CoA ligase, no gene assigned.
- R - homo 3citrate <-> H2O + cis- homo 3aconitate in the cytosol. R - homo 3citrate dehydratase (EC 4.2.1.114), no gene assigned.
- H2O + cis- homo 3aconitate <-> - threo-iso homo 3citrate in the cytosol. cis- homo 3aconitate hydrolase (EC 4.2.1.114), no gene assigned.
- NAD+ + - threo-iso homo 3citrate -> 2-oxooctanedioic acid + CO2 + NADH in the cytosol. threo-iso homo 3citrate dehydrogenase, no gene assigned.
- 2-oxooctanedioic acid + H+ -> 7-oxoheptanoic acid + CO2 in the cytosol. alpha-ketosubmerate decarboxylase, no gene assigned.
- 7-oxoheptanoic acid + L-Cysteine + H+ + NADH -> 7-mercaptoheptanoic acid + NAD+ + L-Serine in the cytosol. 7-mercaptoheptanoate synthase, no gene assigned.
- 7-mercaptoheptanoic acid + ATP + L-Threonine -> 7-mercaptoheptanoylthreonine + ADP + H+ + Phosphate in the cytosol. 7-mercaptoheptanoylthreonine synthase, no gene assigned.
- 7-mercaptoheptanoylthreonine + ATP -> ADP + coenzyme b + H+ in the cytosol. coenzyme b synthatse (EC 2.7.1.-), no gene assigned.
- L-Serine + 5 6 7 8-Tetrahydrofolate -> Glycine + H2O + 5 10-Methylenetetrahydrofolate in the cytosol. glycine hydroxymethyltransferase, no gene assigned.
- ATP + Glycine + 5-Phospho-beta-D-ribosylamine <-> ADP + N1- 5-Phospho-D-ribosyl glycinamide + H+ + Phosphate in the cytosol. phosphoribosylglycinamide synthase (EC 6.3.4.13), no gene assigned.
- L-Threonine <-> Acetaldehyde + Glycine in the cytosol. Threonine Aldolase, no gene assigned.
- Ethanol + NADP+ <-> Acetaldehyde + H+ + NADPH in the cytosol. alcohol dehydrogenase ethanol NADP (EC 1.1.1.1, 1.1.1.184, 1.1.1.2), no gene assigned.
- Acetaldehyde + H2O + NAD+ -> Acetate + 2 H+ + NADH in the cytosol. aldehyde dehydrogenase acetaldehyde NAD (EC 1.2.1.3, 1.2.1.5), no gene assigned.
- ATP + Glycine + tRNA Gly -> AMP + Glycyl-tRNA Gly + Diphosphate in the cytosol. Glycyl-tRNA synthetase (EC 6.1.1.14), no gene assigned.
- 3-Methyl-2-oxobutanoate + H2O + 5 10-Methylenetetrahydrofolate -> 2-Dehydropantoate + 5 6 7 8-Tetrahydrofolate in the cytosol. 3-methyl-2-oxobutanoate hydroxymethyltransferase (EC 2.1.2.11), no gene assigned.
- 2-Dehydropantoate + H+ + NADPH -> NADP+ + R -Pantoate in the cytosol. 2-dehydropantoate 2-reductase (EC 1.1.1.169), no gene assigned.
- beta-Alanine + ATP + R -Pantoate -> AMP + H+ + R -Pantothenate + Diphosphate in the cytosol. pantothenate synthase (EC 6.3.2.1), no gene assigned.
- ATP + R -Pantothenate -> D-4 -Phosphopantothenate + ADP + H+ in the cytosol. pantothenate kinase (EC 2.7.1.33), no gene assigned.
- D-4 -Phosphopantothenate + CTP + L-Cysteine -> N- R -4-Phosphopantothenoyl -L-cysteine + CMP + H+ + Diphosphate in the cytosol. phosphopantothenate-cysteine ligase (EC 6.3.2.5), no gene assigned.
- N- R -4-Phosphopantothenoyl -L-cysteine + H+ -> CO2 + Pantetheine 4 -phosphate in the cytosol. phosphopantothenoylcysteine decarboxylase (EC 4.1.1.36), no gene assigned.
- ATP + H+ + Pantetheine 4 -phosphate -> Dephospho-CoA + Diphosphate in the cytosol. pantetheine-phosphate adenylyltransferase (EC 2.7.7.3), no gene assigned.
- ATP + Dephospho-CoA -> ADP + CoA + H+ in the cytosol. dephospho-CoA kinase (EC 2.7.1.24), no gene assigned.
- 10-Formyltetrahydrofolate + 5-Amino-1- 5-Phospho-D-ribosyl imidazole-4-carboxamide <-> 5-Formamido-1- 5-phospho-D-ribosyl imidazole-4-carboxamide + 5 6 7 8-Tetrahydrofolate in the cytosol. phosphoribosylaminoimidazolecarboxamide formyltransferase (EC 2.1.2.3), no gene assigned.
- H2O + IMP <-> 5-Formamido-1- 5-phospho-D-ribosyl imidazole-4-carboxamide in the cytosol. IMP cyclohydrolase (EC 2.1.2.3, 3.5.4.10), no gene assigned.
- 5 10-Methylenetetrahydrofolate + NAD+ -> 5 10-Methenyltetrahydrofolate + NADH in the cytosol. methylenetetrahydrofolate dehydrogenase NAD (EC 1.5.1.15), no gene assigned.
- H2O + 5 10-Methenyltetrahydrofolate <-> 10-Formyltetrahydrofolate + H+ in the cytosol. methenyltetrahydrofolate cyclohydrolase (EC 1.5.1.15, 3.5.4.9), no gene assigned.
- 10-Formyltetrahydrofolate + L-Methionyl-tRNA Met -> N-Formylmethionyl-tRNA + H+ + 5 6 7 8-Tetrahydrofolate in the cytosol. Methionyl-tRNA formyltransferase (EC 2.1.2.9), no gene assigned.
- 2 H+ + 5 10-Methylenetetrahydrofolate + NADPH -> 5-Methyltetrahydrofolate + NADP+ in the cytosol. 5 10-methylenetetrahydrofolatereductase NADPH (EC 1.5.1.20), no gene assigned.
- dUMP + 5 10-Methylenetetrahydrofolate -> 7 8-Dihydrofolate + dTMP in the cytosol. thymidylate synthase (EC 2.1.1.45), no gene assigned.
- ATP + dTMP <-> ADP + dTDP in the cytosol. dTMP kinase (EC 2.7.4.12, 2.7.4.13, 2.7.4.9), no gene assigned.
- ATP + dTDP <-> ADP + dTTP in the cytosol. nucleoside-diphosphate kinase ATP:dTDP (EC 2.7.4.6), no gene assigned.
- dTTP + D-Glucose 1-phosphate + H+ -> dTDPglucose + Diphosphate in the cytosol. glucose-1-phosphate thymidylyltransferase (EC 2.7.7.24), no gene assigned.
- dTDPglucose -> dTDP-4-dehydro-6-deoxy-D-glucose + H2O in the cytosol. dTDPglucose 4 6-dehydratase (EC 4.2.1.46), no gene assigned.
- dTDP-4-dehydro-6-deoxy-D-glucose -> dTDP-4-dehydro-6-deoxy-L-mannose in the cytosol. dTDP-4-dehydrorhamnose 3 5-epimerase (EC 5.1.3.13), no gene assigned.
- dTDP-4-dehydro-6-deoxy-L-mannose + H+ + NADPH -> dTDP-L-rhamnose + NADP+ in the cytosol. dTDP-4-dehydrorhamnose reductase (EC 1.1.1.133), no gene assigned.
- dTTP + H2O -> dTDP + H+ + Phosphate in the cytosol. nucleoside-triphosphatase dTTP (EC 3.6.1.39, 3.6.1.5), no gene assigned.
- Acetyl-CoA + L-Serine <-> O-Acetyl-L-serine + CoA in the cytosol. serine O-acetyltransferase (EC 2.3.1.30), no gene assigned.
- C - 3-Indolyl -glycerol 3-phosphate + L-Serine -> Glyceraldehyde 3-phosphate + H2O + L-Tryptophan in the cytosol. tryptophan synthase indoleglycerol phosphate (EC 4.2.1.20), no gene assigned.
- D-Fructose 1 6-bisphosphate <-> Dihydroxyacetone phosphate + Glyceraldehyde 3-phosphate in the cytosol. fructose-bisphosphate aldolase (EC 4.1.2.13), no gene assigned.
- Dihydroxyacetone phosphate + Iminoaspartate -> 2 H2O + Phosphate + Quinolinate in the cytosol. quinolinate synthase (EC 2.5.1.72), no gene assigned.
- L-Fuculose 1-phosphate <-> Dihydroxyacetone phosphate + L-Lactaldehyde in the cytosol. L-fuculose 1-phosphate aldolase (EC 4.1.2.17), no gene assigned.
- Dihydroxyacetone phosphate + H2O -> Dihydroxyacetone + Phosphate in the cytosol. alkaline phosphatase (EC 3.1.3, 3.1.3.1, 3.1.3.2), no gene assigned.
- Dihydroxyacetone phosphate <-> Glyceraldehyde 3-phosphate in the cytosol. triose-phosphate isomerase (EC 5.3.1.1), no gene assigned.
- alpha-D-Ribose 5-phosphate + D-Xylulose 5-phosphate <-> Glyceraldehyde 3-phosphate + Sedoheptulose 7-phosphate in the cytosol. _transketolase (EC 2.2.1.1), no gene assigned.
- D-Erythrose 4-phosphate + D-Xylulose 5-phosphate <-> D-Fructose 6-phosphate + Glyceraldehyde 3-phosphate in the cytosol. _transketolase (EC 2.2.1.1), no gene assigned.
- D-Mannose 6-phosphate <-> D-Fructose 6-phosphate in the cytosol. mannose-6-phosphate isomerase (EC 5.3.1.8), no gene assigned.
- ADP + D-Fructose 6-phosphate -> AMP + D-Fructose 1 6-bisphosphate + H+ in the cytosol. ADP-specific phosphofructokinase, no gene assigned.
- D-Fructose 1 6-bisphosphate + H2O -> D-Fructose 6-phosphate + Phosphate in the cytosol. _fructose-bisphosphatase (EC 3.1.3.11), no gene assigned.
- D-Glucose 6-phosphate <-> D-Fructose 6-phosphate in the cytosol. glucose-6-phosphate isomerase (EC 5.3.1.9), no gene assigned.
- D-Fructose 6-phosphate + L-Glutamine -> D-Glucosamine 6-phosphate + L-Glutamate in the cytosol. glutamine-fructose-6-phosphate transaminase (EC 2.6.1.16), no gene assigned.
- D-Glucosamine 1-phosphate <-> D-Glucosamine 6-phosphate in the cytosol. phosphoglucosamine mutase (EC 5.4.2.10), no gene assigned.
- ATP + L-Glutamate + 5 6 7 8-tetrahydromethanopterin -> ADP + H+ + tetrahydrosarcinapterin + Phosphate in the cytosol. tetrahydromethanopterin glutamate lyase ATP, no gene assigned.
- formylmethanofuran b + H+ + tetrahydrosarcinapterin <-> formyltetrahydrosarcinapterin + methanofuran b in the cytosol. formylmethanofuran:H4SPT N-formyltransferase b, no gene assigned.
- formyltetrahydrosarcinapterin + H+ <-> H2O + methenyl-tetrahydrosarcinapterin in the cytosol. Methenyl-H4SPt cyclohydrolase, no gene assigned.
- L-Glutamate + 3- Imidazol-4-yl -2-oxopropyl phosphate -> 2-Oxoglutarate + L-Histidinol phosphate in the cytosol. histidinol-phosphate transaminase (EC 2.6.1.9), no gene assigned.
- S -2-Hydroxyglutarate + NAD+ <-> 2-Oxoglutarate + H+ + NADH in the cytosol. S -alpha-hydroxyglutarate dehydrogenase (EC 1.1.1.272, 1.1.1.399, 1.1.1.), no gene assigned.
- 4-Aminobutanoate + 2-Oxoglutarate -> L-Glutamate + Succinic semialdehyde in the cytosol. 4-aminobutyrate transaminase (EC 2.6.1.19), no gene assigned.
- ATP + L-Glutamate + Ammonium -> ADP + L-Glutamine + H+ + Phosphate in the cytosol. glutamine synthetase (EC 6.3.1.2), no gene assigned.
- L-Glutamine + 5- 5-phospho-1-deoxyribulos-1-ylamino methylideneamino -1- 5-phosphoribosyl imidazole-4-carboxamide -> 5-Amino-1- 5-Phospho-D-ribosyl imidazole-4-carboxamide + D-erythro-1- Imidazol-4-yl glycerol 3-phosphate + L-Glutamate + H+ in the cytosol. Imidazole-glycerol-3-phosphate synthase (EC 2.4.2.-, 4.1.3.-, 4.3.2.), no gene assigned.
- D-erythro-1- Imidazol-4-yl glycerol 3-phosphate -> H2O + 3- Imidazol-4-yl -2-oxopropyl phosphate in the cytosol. imidazoleglycerol-phosphate dehydratase (EC 4.2.1.19), no gene assigned.
- L-Glutamate + H+ -> 4-Aminobutanoate + CO2 in the cytosol. Glutamate Decarboxylase (EC 4.1.1.15), no gene assigned.
- L-Glutamate + GTP + 5 6 7 8-tetrahydromethanopterin -> GDP + H+ + tetrahydrosarcinapterin + Phosphate in the cytosol. tetrahydromethanopterin glutamate lyase GTP, no gene assigned.
- 3-Phosphohydroxypyruvate + L-Glutamate -> 2-Oxoglutarate + O-Phospho-L-serine in the cytosol. phosphoserine transaminase (EC 2.6.1.52), no gene assigned.
- 2-Oxoglutarate + H+ + NADPH + Ammonium -> L-Glutamate + H2O + NADP+ in the cytosol. glutamate dehydrogenase NADP, no gene assigned.
- L-Glutamate + H2O + NAD+ -> 2-Oxoglutarate + H+ + NADH + Ammonium in the cytosol. glutamate dehydrogenase NAD (EC 1.4.1.2, 1.4.1.3, 1.4.1.4), no gene assigned.
- 2-Oxoglutarate + L-Valine <-> 3-Methyl-2-oxobutanoate + L-Glutamate in the cytosol. valine transaminase (EC 2.6.1.42, 2.6.1.6), no gene assigned.
- 2-Oxoglutarate + L-Tryptophan <-> L-Glutamate + Indolepyruvate in the cytosol. tryptophan transaminase (EC 2.6.1.27), no gene assigned.
- N2-Acetyl-L-ornithine + 2-Oxoglutarate <-> N-Acetyl-L-glutamate 5-semialdehyde + L-Glutamate in the cytosol. acetylornithine transaminase (EC 2.6.1.11), no gene assigned.
- CoA + 2 ferredoxin oxidized 2 4Fe-4S + Indolepyruvate <-> CO2 + 2 ferredoxin reduced 2 4Fe-4S + H+ + S-2- indol-3-yl acetyl-CoA in the cytosol. indolepyruvate ferredoxin oxidoreductase, no gene assigned.
- 2-Oxobutanoate + CoA + 2 ferredoxin oxidized 2 4Fe-4S <-> CO2 + 2 ferredoxin reduced 2 4Fe-4S + H+ + Propanoyl-CoA in the cytosol. pyruvate synthase, no gene assigned.
- 32 ATP + 8 ferredoxin reduced 2 4Fe-4S + 32 H2O + nitrogen -> 32 ADP + 8 ferredoxin oxidized 2 4Fe-4S + 6 H+ + H2 + 2 Ammonium + 32 Phosphate in the cytosol. _nitrogenase, no gene assigned.
- Carbon monoxide + 2 ferredoxin oxidized 2 4Fe-4S + H2O -> CO2 + 2 ferredoxin reduced 2 4Fe-4S + 2 H+ in the cytosol. carbon monoxide dehydrogenase / acetyl-CoA synthase 2, no gene assigned.
- H2 + Thiosulfate -> Hydrogen sulfide + Sulfite in the cytosol. thiosulfate reductase, no gene assigned.
- H+ + Phosphoenolpyruvate + Sulfite -> L-sulfolactyl phosphate in the cytosol. phosphosulfolactate synthase, no gene assigned.
- H2O + L-sulfolactyl phosphate -> Phosphate + L-sulfolactate in the cytosol. 2-phosphosulfolactate phosphatase, no gene assigned.
- NAD+ + L-sulfolactate -> 3-Sulfopyruvate + H+ + NADH in the cytosol. L-sulfolactate dehydrogenase NAD+ (EC 1.1.1.310), no gene assigned.
- 3-Sulfopyruvate + H+ -> 2-sulfoacetaldehyde + CO2 in the cytosol. sulfopyruvate decarboxylase (EC 4.1.1.79), no gene assigned.
- 3-Sulfopyruvate + H+ + NADH -> NAD+ + L-sulfolactate in the cytosol. L-sulfolactate dehydrogenase NAD+ irreversible other direction (EC 1.1.1.310), no gene assigned. Closed in the default model.
- NADP+ + L-sulfolactate -> 3-Sulfopyruvate + H+ + NADPH in the cytosol. L-sulfolactate dehydrogenase NADP+ (EC 1.1.1.272), no gene assigned.
- ATP + CoA + Propionate n-C3:0 <-> ADP + Phosphate + Propanoyl-CoA in the cytosol. acetate-CoA ligase ADP-forming, no gene assigned.
- Acetyl-CoA + 2-Oxoglutarate -> CoA + H+ + trans-homoaconitate in the cytosol. alpha-ketoglutarate:CoA ligase (EC 4.1.3), no gene assigned.
- H2O + trans-homoaconitate <-> S-homocitrate in the cytosol. trans-homoaconitate hydrolase, no gene assigned.
- S-homocitrate <-> H2O + cis-homoaconitate in the cytosol. S -homocitrate dehydratase, no gene assigned.
- H2O + cis-homoaconitate <-> threo-isohomocitrate in the cytosol. cis-homoaconitate hydrolase, no gene assigned.
- threo-isohomocitrate + NAD+ -> CO2 + NADH + 2-oxohexanedioic acid in the cytosol. threo-isohomocitrate dehydrogenase, no gene assigned.
- Acetyl-CoA + H2O + 2-oxohexanedioic acid -> R - homo 2citrate + CoA + H+ in the cytosol. alpha-ketoadipate:CoA ligase, no gene assigned.
- R - homo 2citrate <-> cis- homo 2aconitate + H2O in the cytosol. R - homo 2citrate dehydratase (EC 4.2.1.114), no gene assigned.
- cis- homo 2aconitate + H2O <-> - threo-iso homo 2citrate in the cytosol. cis- homo 2aconitate hydrolase (EC 4.2.1.114), no gene assigned.
- NAD+ + - threo-iso homo 2citrate -> CO2 + NADH + 2-oxoheptanedioic acid in the cytosol. threo-iso homo 2citrate dehydrogenase, no gene assigned.
- H2O + O-Phospho-L-serine -> Phosphate + L-Serine in the cytosol. phosphoserine phosphatase L-serine (EC 3.1.3.3), no gene assigned.
- Indole + L-Serine -> H2O + L-Tryptophan in the cytosol. tryptophan synthase indole (EC 4.2.1.122, 4.2.1.20), no gene assigned.
- ATP + tRNA Trp + L-Tryptophan -> AMP + Diphosphate + L-Tryptophanyl-tRNA Trp in the cytosol. Tryptophanyl-tRNA synthetase (EC 6.1.1.2), no gene assigned.
- ATP + L-Serine + tRNA Ser -> AMP + Diphosphate + L-Seryl-tRNA Ser in the cytosol. Seryl-tRNA synthetase (EC 6.1.1.11), no gene assigned.
- 2 ATP + Cobyrinate + 2 L-Glutamine + H2O -> 2 ADP + Cob II yrinate a c diamide + 2 L-Glutamate + H+ + Diphosphate in the cytosol. Cob II yrinate a c-diamide synthase glutamine-hydrolysing, no gene assigned.